MNXR162679: Sinkthbpt4acam

Reaction: (4aS,6R)-4a-hydroxy-L-erythro-5,6,7,8-tetrahydrobiopterin (MNXM31340) [side 1] = (4aS,6R)-4a-hydroxy-L-erythro-5,6,7,8-tetrahydrobiopterin (MNXM31340) [side 2]
Mass and charge balanced. Transport between compartments.
Compounds:
- (4aS,6R)-4a-hydroxy-L-erythro-5,6,7,8-tetrahydrobiopterin (MNXM31340; chebi:15642), C9H15N5O4, charge 0, SMILES C[C@H](O)[C@H](O)[C@H]1CNC2=NC(N)=NC(=O)[C@]2(O)N1

The same reaction in each source database:
- BiGG SK_thbpt4acam_c (Sinkthbpt4acam): Tetrahydrobiopterin-4a-carbinolamine [model boundary] = Tetrahydrobiopterin-4a-carbinolamine [cytosol]
- VMH HMR_4538: 4a-hydroxytetrahydrobiopterin [cytosol] => 4a-hydroxytetrahydrobiopterin [nucleus]
